Relations of Homo sapiens CTDSPL2 in Comparative Toxicogenomics Database, through Pathway Commons
This database curates links between chemicals and genes. Its gene-to-gene pairs are inferred by rule, often only because both genes are linked to the same chemical, so the cited papers may not show a direct effect.

CTDSPL2 has its expression controlled by NOG [PMID 27188386].
CTDSPL2 has its state changed by AQP7 [PMID 11972053, 32406909]; AQP9 [PMID 11972053, 19341753, 32406909]; AS3MT [PMID 28537708, 32406909]; CTSL [PMID 23968587, 32406909]; GSTO1 [PMID 16930657, 32406909]; PNP [PMID 12928150, 19248796, 32406909]; SLCO1B1 [PMID 16479312, 32406909].
CTDSPL2 is affected by 17beta-estradiol [PMID 19167446]; 2,2',4,4'-Tetrabromodiphenyl ether [PMID 31675489]; 2,4,6-tribromophenol [PMID 31675489]; 2,4-dibromophenyl 2,4,6-tribromophenyl ether [PMID 31675489]; 3,3',5,5'-tetrabromobisphenol A [PMID 31675489]; 4,4'-sulfonyldiphenol [PMID 31601247]; Aflatoxin B2 alpha [PMID 30157460]; Enterolactone [PMID 19167446]; FR900359 [PMID 37730182]; Resveratrol [PMID 19167446]; aflatoxin B1 [PMID 27153756]; all-trans-retinoic acid [PMID 33167477]; aristolochic acid A [PMID 33212167]; arsenite(3-) [PMID 32406909]; atrazine [PMID 22378314]; benzo[a]pyrene [PMID 27901495]; benzo[e]pyrene [PMID 30157460]; bisphenol A [PMID 31601247, 31675489]; bortezomib [PMID 20977926]; cisplatin [PMID 27392435]; copper(II) sulfate [PMID 19549813]; coumarin [PMID 35688186]; coumestrol [PMID 19167446]; cyclosporin A [PMID 25562108]; decabromodiphenyl ether [PMID 31675489].
CTDSPL2 is affected by dicrotophos [PMID 28302478]; dorsomorphin [PMID 27188386]; doxorubicin [PMID 29803840]; ethyl methanesulfonate [PMID 23649840]; fulvestrant [PMID 31601247]; gallic acid [PMID 34408198]; geldanamycin [PMID 26705709]; methapyrilene [PMID 30157460]; methyl methanesulfonate [PMID 23649840]; methylmercury chloride [PMID 28001369]; paracetamol [PMID 22230336]; perfluorooctanoic acid [PMID 26879310]; phenylmercury acetate [PMID 26272509, 27188386]; quercitrin [PMID 25193878]; temozolomide [PMID 31758290]; thimerosal [PMID 27188386]; trichostatin A [PMID 24935251, 26272509, 26705709, 27188386]; valproic acid [PMID 23179753, 25192806, 27188386, 28001369].
CTDSPL2 is in a complex with G3BP1.